Reaction: 3 S-adenosyl-L-homocysteine (MNXM1102167) + Diacylglyceryl-N,N,N-trimethylhomoserine (18:1(9Z)/18:1(11Z)) (MNXM146551) = 3 S-adenosyl-L-methionine (MNXM1363767) + Diacylglycerolhomoserine (18:1(9Z)/18:1(11Z)) (MNXM148221)
Not balanced or not checked.
Compounds:
- S-adenosyl-L-homocysteine (MNXM1102167; chebi:57856), C14H20N6O5S, charge 0, SMILES NC1=NC=NC2=C1N=CN2[C@@H]1O[C@H](CSCC[C@H]([NH3+])C(=O)[O-])[C@@H](O)[C@H]1O
- Diacylglyceryl-N,N,N-trimethylhomoserine (18:1(9Z)/18:1(11Z)) (MNXM146551; biggM:dgts1819Z18111Z)
- S-adenosyl-L-methionine (MNXM1363767; chebi:59789), C15H23N6O5S, charge 1, SMILES C[S+](CC[C@H]([NH3+])C(=O)[O-])C[C@H]1O[C@@H](N2C=NC3=C2N=CN=C3N)[C@H](O)[C@@H]1O
- Diacylglycerolhomoserine (18:1(9Z)/18:1(11Z)) (MNXM148221; biggM:dghs1819Z18111Z)

The same reaction in each source database:
- BiGG: 3 S-Adenosyl-L-homocysteine + 3 H+ + Diacylglyceryl-N,N,N-trimethylhomoserine (18:1(9Z)/18:1(11Z)) = 3 S-Adenosyl-L-methionine + Diacylglycerolhomoserine (18:1(9Z)/18:1(11Z))
- ModelSEED: 3 S-Adenosyl-L-methionine + diacylglycerolhomoserine (18:1(9Z)/18:1(11Z)) = 3 S-Adenosyl-homocysteine + 3 H+ + diacylglyceryl-N,N,N-trimethylhomoserine (18:1(9Z)/18:1(11Z))

Names: Betaine lipid synthase (trimethylase) (18:1(9Z)/18:1(11Z)); betaine lipid synthase (trimethylase) (18:1(9Z)/18:1(11Z)); R_TM1819Z18111Z

Source identifiers: BiGG TM1819Z18111Z, ModelSEED rxn35139
MetaNetX MNXR188912
